MNXR129402: L-amino-acid oxidase

Reaction: N-Acetyl-4-methyl-2-oxopentanoate (MNXM168433) + NH4(+) (MNXM729302) + H2O2 (MNXM732620) = N-acetyl-L-leucine (MNXM4711) + O2 (MNXM735438) + H2O (WATER)
Not balanced or not checked.
EC numbers: 1.4.3.2 (L-amino-acid oxidase)

The same reaction in each source database:
- SABIO-RK 10059: H2O + O2 + N-Acetyl-L-leucine = NH3 + H2O2 + N-Acetyl-4-methyl-2-oxopentanoate
